Category: Metabotropic glutamate receptors
Organism: Homo sapiens
Source: GPCRdb, subfamily

Members (8):
- GRM1, GRM2, GRM3, GRM4, GRM5, GRM6, GRM7, GRM8